Main pathways regulated by the BCR-ABL1 protein
The Philadelphia chromosome in leukemogenesis. Zhi-Jie Kang, et al. Chin J Cancer. 2016;35:48. PMC4896164, Fig. 2

Main pathways regulated by the BCR-ABL1 protein. The downstream pathways regulated by BCR-ABL1 protein associated with cell survival, cell proliferation, cell cycle, cell differentiation, apoptosis, and the microenvironment of leukemia stem cells. Dark violet shapes indicate the kinase; lavender pink shapes indicate the proven oncoprotein; blue shapes indicate the proven tumor suppressor protein; and other color shapes indicate the proteins existing in normal cells. Red solid lines indicate inhibiting; green solid lines indicate activating. Blue dotted lines indicate that the results need further confirmation. Black dotted lines indicate the functions associated with the signaling pathway. JAK2 janus kinase 2, STAT5 signal transducers and activators of transcription 5, BCR-XL B-cell lymphoma-extra-large, CRKL Crk-like protein, PI3 K phosphatidylinositol 3-kinase, AKT protein kinase B, MDM2 mouse double minute 2 homolog, TP53 tumor protein p53, p21WAF-1/CIP-1 cytosolic cyclin-dependent kinase inhibitor p21, SKP2I S-phase kinase-associated protein 2 inhibitor, NF-κB nuclear factor kappa-light-chain-enhancer of activated B cells, IKKβ IKβ kinase, C/EBPα CCAAT/enhancer-binding protein α, GATA2 GATA binding protein 2, GRB2 the adaptor protein growth factor receptor-bound protein 2, SOS son of sevenless, MEK mitogen-activated protein kinase kinase, ERK extracellular signal-regulated kinases, hnRNP-E2 poly(rC)-binding protein E2, FOXO3a forkhead box O3, TRAIL TNF-related apoptosis-inducing ligand

Candidate Homo sapiens genes, from OCR of the figure and alias matching: GRB2, CRKL, JAK2, RAF1, MDM2, IK, TP53, GATA2
